hsa-miR-548ak
Homo sapiens, miRTarBase

Content: experimentally tested microRNA to target interactions; genes are those of the organism named

Weak evidence from HITS-CLIP, PMID 19536157 (4):
- RYBP (RING1 and YY1 binding protein)
- SDAD1 (SDA1 domain containing 1)
- SETD7 (SET domain containing 7, histone lysine methyltransferase)
- ZBTB37 (zinc finger and BTB domain containing 37)

Weak evidence from HITS-CLIP, PMID 23313552 (5):
SLC43A3 AQP3 MKI67 ITGB8 PCGF5

Weak evidence from HITS-CLIP, PMID 23706177 (1):
MTHFD1

Weak evidence from HITS-CLIP, PMID 23824327 (7):
CLDN16 CTCFL EBNA1BP2 KDM5A LYRM2 PLEKHG7 PRKG2

Weak evidence from HITS-CLIP, PMID 24906430 (1):
SMIM15

Weak evidence from HITS-CLIP, PMID 27418678 (3):
AKAP11, MYO18A, ZNF395

Weak evidence from PAR-CLIP, PMID 20371350 (31):
COMMD3-BMI1, HSP90AA1, MAP2K1, KIAA1586, PLAGL2, RAB8B, NHS, BBS10, LEPROT, MPZL1, ZBTB43, SLC67A2, PRRC1, CLDN12, YAP1, VDAC2, RCC2, BMI1, CBX3, MSANTD4, ZNF724, ZWINT, GRPEL2, TNIP2, FOXK1,
TBC1D13, BACH1, KHSRP, CCDC80, KIF3A, THRAP3

Weak evidence from PAR-CLIP, PMID 21572407 (51):
ABHD5 ACSM2B ANGPTL3 ATP5MC3 CHEK2 CRNKL1 DR1 ENPP5 ESYT1 FAM135A FAM53C FOXN2 G3BP1 GIMAP4 GPC4 GPR27 H2BC5 HMGN2 HOXA13 HPRT1 KATNAL1 KLF7 KLHL28 KLRC3 KPNA1
LIPA MAP2K4 METTL8 MKLN1 PARP15 PCMTD1 PDE12 PEX7 PRELID1 PTBP1 PTP4A1 RGPD4 RPL7L1 SH3BGRL SIK1 SIX4 SLC35D4 SLC5A3 SPC25 SPCS3 SYNCRIP UBE2D2 UBE2H WBP4 XIAP
XKR9

Weak evidence from PAR-CLIP, PMID 22012620 (16):
CCNB1 ARL13B EFNA5 RBM4B ETNK1 FRY RAB32 HMBOX1 TMEM41B PAFAH1B2 PANX1 SLC9A4 GDE1 CSE1L IKZF5 SHISA9

Weak evidence from PAR-CLIP, PMID 22100165 (17):
FEM1C, GTF2H5, MCC, MRPS5, NECTIN3, NEK7, PLET1, PRPS1L1, PTCHD1, SAMD8, SEM1, TM6SF1, VLDLR, ZDHHC21, ZNF207, ZNF562, ZNRF2

Weak evidence from PAR-CLIP, PMID 22291592 (1):
ZBTB20

Weak evidence from PAR-CLIP, PMID 23446348 (16):
- LRRC55 (leucine rich repeat containing 55)
- ZNF154 (zinc finger protein 154)
- CYP20A1 (cytochrome P450 family 20 subfamily A member 1)
- DDIT4 (DNA damage inducible transcript 4)
- RSBN1 (round spermatid basic protein 1)
- BRIX1 (biogenesis of ribosomes BRX1)
- MTHFD2 (methylenetetrahydrofolate dehydrogenase (NADP+ dependent) 2, methenyltetrahydrofolate cyclohydrolase)
- NPM3 (nucleophosmin/nucleoplasmin 3)
- TM9SF3 (transmembrane 9 superfamily member 3)
- ANP32B (acidic nuclear phosphoprotein 32 family member B)
- ACTN4 (actinin alpha 4)
- TRA2B (transformer 2 beta homolog)
- YOD1 (YOD1 deubiquitinase)
- GRM5 (glutamate metabotropic receptor 5)
- ZNF711 (ZFX family zinc finger ZNF711)
- POLR1B (RNA polymerase I subunit B)

Weak evidence from PAR-CLIP, PMID 23592263 (20):
AGO2, ALG9, ANKEF1, CEP120, DDB1, ERH, FAM3C, GTPBP2, IL6ST, IPMK, KIF2C, KLHL11, MDFIC, MTMR6, PEG10, PHB2, SMAD5, XRCC6, YWHAE, ZBTB38

Weak evidence from PAR-CLIP, PMID 24398324 (14):
CAPZA1, CDC50B, CDK4, CELSR3, CLIP1, INHBA, PTBP2, SMG1, SPPL2A, SPRYD4, SVOP, TRIM37, UBE2D1, USP53

Weak evidence from PAR-CLIP, PMID 26701625 (6):
- NACC2 (NACC family member 2)
- SDE2 (spliceosome associated SDE2)
- PKD1 (polycystin 1, transient receptor potential channel interacting)
- PTPN1 (protein tyrosine phosphatase non-receptor type 1)
- PPP1R18 (protein phosphatase 1 regulatory subunit 18)
- UHMK1 (U2AF homology motif kinase 1)

Weak evidence from PAR-CLIP, PMID 27292025 (6):
TPRA1, ZMPSTE24, RBMS2, CDKL2, CD47, RDH11
